walrycin A
Homo sapiens, Comparative Toxicogenomics Database, MeSH C574123

Walrycin A results in increased expression of mRNA:
- ADH1A, ADH1B, ADH1C, ADH7, ALDH1A1, ALDH1A3, ALDH1B1, CYP11A1, CYP11B1, CYP11B2, CYP1A1, CYP1A2, CYP1B1, CYP26A1, CYP26B1, CYP2A13, CYP2B6, CYP2C18, CYP2C19, CYP2C8, CYP2E1, CYP3A4, CYP4A11, CYP4B1, CYP4F8, DPYD, FMO, GZMA, GZMB, XDH (PMID 22314385)

Walrycin A results in decreased expression of mRNA:
- ADH6, FMO5 (PMID 22314385)

Walrycin A metabolite binds to protein:
- NR1I2 (PMID 22314385)

Interactions in context:
- NR1I2 protein affects the reaction [walrycin A results in increased expression of CYP3A4 mRNA] (PMID 22314385)
- walrycin A binds to and results in increased activity of NR1I2 protein (PMID 22314385)
